Organism: Homo sapiens

Receptors in cell-cell communication lists:
TLR2 (Toll-like receptor 2): listed by CellTalkDB, Cellinker (via LIANA), ConnectomeDB2025, ICELLNET v2, LIANA consensus, LRdb, OmniPath ligrecextra, Ramilowski 2015, connectomeDB2020, iTALK; Innate immune: TLR; secreted ligand; inferred from the human pair; literature supported; stimulation; PMID 18195069

Ligand: RNASE2
Protein name: Non-secretory ribonuclease